EC 3.1.3.48: protein-tyrosine-phosphatase (BRENDA) (part 23 of 26)
Reaction: [a protein]-tyrosine phosphate + H2O = [a protein]-tyrosine + phosphate

Protein in Yersinia pestis: studied in [Khajehpour 2007, Hu 2013]
Natural substrates and products in Yersinia pestis: [a protein]-tyrosine phosphate + H2O -> [a protein]-tyrosine + phosphate [Hu 2013]
Substrates and products in Yersinia pestis: p-nitrophenyl phosphate + H2O -> p-nitrophenol + phosphate [Khajehpour 2007]
Inhibitors (-) in Yersinia pestis: p-nitrocatechol sulfate (competitive inhibitor) [Khajehpour 2007]; (2E)-2-[1-carbamothioyl-3-(4-nitrophenyl)-5-oxo-1,5-dihydro-4H-pyrazol-4-ylidene]-1-(4-sulfophenyl)diazanide [Hu 2013]; (2E)-2-[[5-(3-carboxy-4-hydroxycyclohexa-1,5-dien-1-yl)furan-2-yl]methylidene]-1-[6-[(4-fluorophenyl)amino][1,2,5]oxadiazolo[3,4-b]pyrazin-5-yl]diazanide [Hu 2013]; (3Z)-5-bromo-3-[4-oxo-2-thioxo-3-[3-(trifluoromethyl)phenyl]-1,3-thiazolidin-5-ylidene]-1,3-dihydro-2H-indol-2-one [Hu 2013]; (4-fluorophenyl)[[(Z)-(2,2,2-trifluoro-1-[1-(4-fluorophenyl)-2-methyl-5-[4-(methylsulfonyl)phenyl]-1H-pyrrol-3-yl]ethylidene)amino]oxy]methanone [Hu 2013]; (4E)-2-(3,4-dichlorophenyl)-4-(3,4,5-trimethoxybenzylidene)-1,3-oxazol-5(4H)-one [Hu 2013]; 1,6-dimethyl-3-(thiophen-2-yl)pyrimido[5,4-e][1,2,4]triazine-5,7(1H,6H)-dione [Hu 2013]; 1-[(5Z)-5-(1-butyl-2-oxo-1,2-dihydro-3H-indol-3-ylidene)-4-oxo-4,5-dihydro-1,3-thiazol-2-yl]piperidine-4-carboxamide [Hu 2013]; 1-[4-[(2-nitrophenyl)sulfonyl]piperazin-1-yl]-2-phenoxyethanone [Hu 2013]; 2-[(1,5-dimethyl-3-oxo-2-phenyl-2,3-dihydro-1H-pyrazol-4-yl)imino]-1H-indene-1,3(2H)-dione [Hu 2013]; 3-(4-chlorophenyl)-1,6-dimethylpyrimido[5,4-e][1,2,4]triazine-5,7(1H,6H)-dione [Hu 2013]; 4-[1,3-dioxo-5-(4-oxo-4H-3,1-benzoxazin-2-yl)-1,3-dihydro-2H-isoindol-2-yl]benzoate [Hu 2013]; 4-[4,5-di(biphenyl-4-yl)-1H-imidazol-2-yl]benzoic acid [Hu 2013]; 5,7-bis[(E)-2-[4-(dimethylamino)phenyl]ethenyl]-2-methyltetrazolo[1,5-a]pyrimidin-2-ium [Hu 2013]; 5-([(E)-[2-(4-chlorophenyl)-5-oxo-1,3-oxazol-4(5H)-ylidene]methyl]amino)-2-hydroxybenzoic acid [Hu 2013]; 5-([1-[(2-chloro-1,3-thiazol-5-yl)methyl]-1H-indol-3-yl]methylidene)-1,3-dimethylpyrimidine-2,4,6(1H,3H,5H)-trione [Hu 2013]; 5-[3-bromo-4-[(4-nitrobenzyl)oxy]benzylidene]pyrimidine-2,4,6(1H,3H,5H)-trione [Hu 2013]; 5-[4-(3,4-dihydroisoquinolin-2(1H)-yl)-3-nitrobenzylidene]-2-thioxodihydropyrimidine-4,6(1H,5H)-dione [Hu 2013]; 5-[4-[(2-chloro-6-fluorobenzyl)oxy]benzylidene]-1,3-dimethylpyrimidine-2,4,6(1H,3H,5H)-trione [Hu 2013]
IC50 in Yersinia pestis: 0.00038 mM for (2E)-2-[[5-(3-carboxy-4-hydroxycyclohexa-1,5-dien-1-yl)furan-2-yl]methylidene]-1-[6-[(4-fluorophenyl)amino][1,2,5]oxadiazolo[3,4-b]pyrazin-5-yl]diazanide (pH and temperature not specified in the publication) [Hu 2013]; 0.00088 mM for 1,6-dimethyl-3-(thiophen-2-yl)pyrimido[5,4-e][1,2,4]triazine-5,7(1H,6H)-dione (pH and temperature not specified in the publication) [Hu 2013]; 0.00098 mM for 1-[4-[(2-nitrophenyl)sulfonyl]piperazin-1-yl]-2-phenoxyethanone (pH and temperature not specified in the publication) [Hu 2013]; 0.00122 mM for (3Z)-5-bromo-3-[4-oxo-2-thioxo-3-[3-(trifluoromethyl)phenyl]-1,3-thiazolidin-5-ylidene]-1,3-dihydro-2H-indol-2-one (pH and temperature not specified in the publication) [Hu 2013]; 0.00128 mM for 3-(4-chlorophenyl)-1,6-dimethylpyrimido[5,4-e][1,2,4]triazine-5,7(1H,6H)-dione (pH and temperature not specified in the publication) [Hu 2013]; 0.00168 mM for 1-[(5Z)-5-(1-butyl-2-oxo-1,2-dihydro-3H-indol-3-ylidene)-4-oxo-4,5-dihydro-1,3-thiazol-2-yl]piperidine-4-carboxamide (pH and temperature not specified in the publication) [Hu 2013]; 0.00189 mM for 5-[3-bromo-4-[(4-nitrobenzyl)oxy]benzylidene]pyrimidine-2,4,6(1H,3H,5H)-trione (pH and temperature not specified in the publication) [Hu 2013]; 0.00192 mM for 4-[1,3-dioxo-5-(4-oxo-4H-3,1-benzoxazin-2-yl)-1,3-dihydro-2H-isoindol-2-yl]benzoate (pH and temperature not specified in the publication) [Hu 2013]; 0.00215 mM for 4-[4,5-di(biphenyl-4-yl)-1H-imidazol-2-yl]benzoic acid (pH and temperature not specified in the publication) [Hu 2013]; 0.00235 mM for (4-fluorophenyl)[[(Z)-(2,2,2-trifluoro-1-[1-(4-fluorophenyl)-2-methyl-5-[4-(methylsulfonyl)phenyl]-1H-pyrrol-3-yl]ethylidene)amino]oxy]methanone (pH and temperature not specified in the publication) [Hu 2013]; 0.00401 mM for 2-[(1,5-dimethyl-3-oxo-2-phenyl-2,3-dihydro-1H-pyrazol-4-yl)imino]-1H-indene-1,3(2H)-dione (pH and temperature not specified in the publication) [Hu 2013]; 0.00444 mM for 5,7-bis[(E)-2-[4-(dimethylamino)phenyl]ethenyl]-2-methyltetrazolo[1,5-a]pyrimidin-2-ium (pH and temperature not specified in the publication) [Hu 2013]; 0.00448 mM for (4E)-2-(3,4-dichlorophenyl)-4-(3,4,5-trimethoxybenzylidene)-1,3-oxazol-5(4H)-one (pH and temperature not specified in the publication) [Hu 2013]; 0.00461 mM for (2E)-2-[1-carbamothioyl-3-(4-nitrophenyl)-5-oxo-1,5-dihydro-4H-pyrazol-4-ylidene]-1-(4-sulfophenyl)diazanide (pH and temperature not specified in the publication) [Hu 2013]; 0.00461 mM for 5-([1-[(2-chloro-1,3-thiazol-5-yl)methyl]-1H-indol-3-yl]methylidene)-1,3-dimethylpyrimidine-2,4,6(1H,3H,5H)-trione (pH and temperature not specified in the publication) [Hu 2013]
IC50 in Yersinia pestis: 0.00473 mM for 5-[4-(3,4-dihydroisoquinolin-2(1H)-yl)-3-nitrobenzylidene]-2-thioxodihydropyrimidine-4,6(1H,5H)-dione (pH and temperature not specified in the publication) [Hu 2013]; 0.0081 mM for 5-([(E)-[2-(4-chlorophenyl)-5-oxo-1,3-oxazol-4(5H)-ylidene]methyl]amino)-2-hydroxybenzoic acid (pH and temperature not specified in the publication) [Hu 2013]; 0.00989 mM for 5-[4-[(2-chloro-6-fluorobenzyl)oxy]benzylidene]-1,3-dimethylpyrimidine-2,4,6(1H,3H,5H)-trione (pH and temperature not specified in the publication) [Hu 2013]
Names used in Yersinia pestis: protein tyrosine phosphatase [Khajehpour 2007, Hu 2013]; YopH [Khajehpour 2007, Hu 2013]

Protein in Synechocystis sp.: strain PCC 6803, isoforms SynPPP1 and SynPPM3 both acting on phosphotyrosine- as well as phosphoserine-containing proteins [Li 2005]; ORF slr0328 [Mukhopadhyay 2011]
Natural substrates and products in Synechocystis sp.: SynPTP displays catalytic activity towards all tyrosyl-phosphorylated proteins, but fails to dephosphorylate the same serylphosphorylated substrates, SynPTP functions as a protein tyrosine phosphatase not as a dual-specific phosphatase [Mukhopadhyay 2011]
Substrates and products in Synechocystis sp.: 4-nitrophenyl phosphate + H2O -> 4-nitrophenol + phosphate [Li 2005]; carboxyamidomethylated and maleylated lysozyme + H2O -> ? [Li 2005]; casein + H2O -> ? [Li 2005]; myelin basic protein + H2O -> ? [Li 2005]; casein tyrosine phosphate + H2O -> casein tyrosine + phosphate [Mukhopadhyay 2011]; the enzyme is also active on 4-nitrophenyl phosphate [Mukhopadhyay 2011]
Inhibitors (-) in Synechocystis sp.: NaF (moderate inhibition, both SynPPP1 and SYnPPM3) [Li 2005]; o-vanadate (both SynPPP1 and SYnPPM3) [Li 2005]; okadaic acid (both SynPPP1 and SYnPPM3) [Li 2005]; Sodium diphosphate (both isoforms, inhibition by millimolar concentrations) [Li 2005]; Tartrate (both SynPPP1 and SYnPPM3) [Li 2005]; tetramisole (both SynPPP1 and SYnPPM3) [Li 2005]; Ammonium molybdate (strong inhibition) [Mukhopadhyay 2011]; sodium orthovanadate (strong inhibition) [Mukhopadhyay 2011]; Zn2+ (strong inhibition) [Mukhopadhyay 2011]
KM in Synechocystis sp.: 0.00044 mM for casein (isoform SynPPM3, activity against phosphoserine residues, pH 7.5, 37°C) [Li 2005]; 0.00045 mM for carboxyamidomethylated and maleylated lysozyme (isoform SynPPM3, activity against phosphotyrosine residues, pH 7.5, 37°C) [Li 2005]; 0.0017 mM for carboxyamidomethylated and maleylated lysozyme (isoform SynPPP1, activity against phosphoserine residues, pH 7.5, 37°C) [Li 2005]; 0.0063 mM for myelin basic protein (isoform SynPPM3, activity against phosphoserine residues, pH 7.5, 37°C) [Li 2005]; 0.022 mM for myelin basic protein (isoform SynPPP1, activity against phosphoserine residues, pH 7.5, 37°C) [Li 2005]; 12.7 mM for 4-nitrophenyl phosphate (isoform SynPPM3, pH 7.5, 37°C) [Li 2005]
Specific activity in Synechocystis sp.: 0.066 µmol/min/mg (isoform SynPPM3, pH 7.5, 37°C) [Li 2005]; 0.084 µmol/min/mg (isoform SynPPP1, pH 7.5, 37°C) [Li 2005]
Variants in Synechocystis sp.: D415A (isoform SynPPM3, no activity with 4-nitrophenyl phosphate, reduction in phosphoserine- and phosphotyrosine-activity against casein and carboxyamidomethylated and maleylated lysozyme) [Li 2005]; D415N (isoform SynPPM3, 5% activity with 4-nitrophenyl phosphate compared to wild-type, 50% reduction in phosphotyrosine-activity against carboxyamidomethylated and maleylated lysozyme) [Li 2005]; D444N (isoform SynPPM3, no activity with 4-nitrophenyl phosphate, reduction in phosphoserine- and phosphotyrosine-activity against casein and carboxyamidomethylated and maleylated lysozyme) [Li 2005]; D604N (isoform SynPPM3, no activity) [Li 2005]; D608N (isoform SynPPM3, 50% activity with 4-nitrophenyl phosphate compared to wild-type, 4fold increase in phosphotyrosine-activity against carboxyamidomethylated and maleylated lysozyme) [Li 2005]; D648N (isoform SynPPM3, 5% activity with 4-nitrophenyl phosphate compared to wild-type, large reduction in phosphoserine- and phosphotyrosine-activity against casein and carboxyamidomethylated and maleylated lysozyme) [Li 2005]; E414Q (isoform SynPPM3, similar activity with 4-nitrophenyl phosphate as wild-type, but 50% reduction in phosphoserine- and phosphotyrosine-activity against casein and carboxyamidomethylated and maleylated lysozyme) [Li 2005]; E618Q (isoform SynPPM3, 87% of activity with 4-nitrophenyl phosphate compared to wild-type, reduction in phosphoserine- and phosphotyrosine-activity against casein and carboxyamidomethylated and maleylated lysozyme) [Li 2005]
pH optimum in Synechocystis sp.: 6.5 (assay at) [Mukhopadhyay 2011]
pH range in Synechocystis sp.: 6.5-8.5 (isoform SynPPM3) [Li 2005]; 7.5-8.4 (isoform SynPPP1) [Li 2005]
Temperature optimum in Synechocystis sp.: 30 °C (assay at) [Mukhopadhyay 2011]
Names used in Synechocystis sp.: low molecular weight protein tyrosine phosphatase [Mukhopadhyay 2011]; protein tyrosine phosphatase [Mukhopadhyay 2011]; SynPTP [Mukhopadhyay 2011]

Protein in Saccharomyces cerevisiae: LTP1 (P40347) [Wang 2000]; studied in [Kolmodin 2001, Hirasaki 2008, Tabernero 2018]; SIW14 (P53965) [Wang 2018]
Reaction and mechanism in Saccharomyces cerevisiae: [a protein]-tyrosine phosphate + H2O = [a protein]-tyrosine + phosphate (overview on mechanism and transition state) [Kolmodin 2001]
Natural substrates and products in Saccharomyces cerevisiae: phosphorylated Gln3 + H2O -> Gln3 + phosphate (Siw14, in combination with the protein kinase Npr1, regulates the intracellular localization of Gln3) [Hirasaki 2008]; [a protein]-tyrosine phosphate + H2O -> [a protein]-tyrosine + phosphate [Wang 2018]
Substrates and products in Saccharomyces cerevisiae: 4-nitrophenyl phosphate + H2O -> 4-nitrophenol + phosphate [Wang 2000]; phosphoprotein + H2O -> protein + phosphate [Hirasaki 2008]; the enzyme shows high activity and exquisite specificity for the 5-diphosphate group of inositol diphosphates (5-PP-InsP), substrate-binding pocket structure analysis, overview. Enzyme Siw14 also acts as a 5-PP-InsP phosphatase, EC 3.1.3.56 (inositol-polyphosphate 5-phosphatase) [Wang 2018]
Metals and ions in Saccharomyces cerevisiae: Mg2+ (activates) [Wang 2018]
Function in Saccharomyces cerevisiae: metabolism (analysis of multivesicular body (MVB) sorting, involving the enzyme, of internalised membrane proteins that have entered the early endosome, overview. The multivesicular body is an intermediate compartment en route to the degradative milieu of the lysosome) [Tabernero 2018]; physiological function (role of His domain protein tyrosine phosphatase/PTPN23 (HD-PTP) and ESCRTs (endosomal sorting complexes required for transport) in sorting activated epidermal growth factor receptor to the multivesicular body, interactions involving HD-PTP and ESCRTs. Potential mechanism for EGFR sorting to the MVB, comparisons to Homo sapiens, overview) [Tabernero 2018]; evolution (enzyme Siw14 is a member of the protein tyrosine-phosphatase (PTP) superfamily. Siw14 has a cysteine-based, class I CX5R(S/T) motif that defines the family of protein-tyrosine phosphatases (PTPs). Bioinformatic studies lead to Siw14 being classified as belonging within a specialist subgroup of PTPs, the dual specific protein-tyrosine phosphatases (DUSPs). The DUSPs themselves include a distinct class of proteins that appears not to have substantial activity against phosphoproteins. These are usually described as nonprotein-specific or atypical phosphatases. The inclusion of Siw14 in this category is supported by biochemical analysis, the enzyme's catalytic activity against 5-diphosphoinositol 1,2,3,4,6-pentakisphosphate (5-InsP7) is several orders of magnitude greater than that against 4-nitrophenyl phosphate, a generic protein phosphatase substrate. Other members of this atypical DUSP subgroup preferentially hydrolyze either phosphorylated carbohydrates, inositol lipids, or triphosphate groups in mRNA. Thus, this DUSP subfamily exhibits catalytic site diversity that is not observed for classical PTPs) [Wang 2018]; active site architecture and substrate binding pocket structure, overview. The core catalytic domain of Siw14 is formed by residues 116-281. A loop between the alpha5 and alpha6 helices, corresponding to the Q-loop in PTPs, contains a lysine and an arginine that extend into the catalytic pocket due to displacement of the alpha5 helix orientation through intramolecular crowding caused by three bulky, hydrophobic residues. The general-acid loop in PTPs is replaced in Siw14 with a flexible loop that does not use an aspartate or glutamate as a general acid [Wang 2018]
Localisation in Saccharomyces cerevisiae: nucleus [Hirasaki 2008]; plasma membrane [Tabernero 2018]
Variants in Saccharomyces cerevisiae: the DELTAsiw14 disruptant exhibits caffeine sensitivity [Hirasaki 2008]
Subunits in Saccharomyces cerevisiae: overview on structural properties [Kolmodin 2001]
pH optimum in Saccharomyces cerevisiae: 7.2 (assay at) [Wang 2018]
Temperature optimum in Saccharomyces cerevisiae: 30 °C (assay at) [Wang 2018]
Crystal structure in Saccharomyces cerevisiae: overview [Kolmodin 2001]; purified recombinant catalytic core of Siw14 (residues 116-281), hanging drop vapor diffusion, mixing of 0.002 ml of 15 mg/ml protein in 150 mM NaCl, and 20 mM Tris-HCl, pH 7.5, with 0.002 ml of well solution containing 0.7 M sodium citrate, and 50 mM 2-mercaptoethanol, 25°C, X-ray diffraction structure determination and analysis at 2.35-2.38 A resolution, model building [Wang 2018]
Cloning in Saccharomyces cerevisiae: gene siw14, recombinant expression of His6-MBP-tagged wild-type and mutant enzymes in Escherichia coli [Wang 2018]
Purification in Saccharomyces cerevisiae: recombinant His6-MBP-tagged wild-type and mutant enzymes from Escherichia coli by nickel affinity and heparin affinityy chromatography, tag cleavage with TEV protease, and gel filtration [Wang 2018]
Names used in Saccharomyces cerevisiae: PPase [Hirasaki 2008]; protein tyrosine phosphatase [Hirasaki 2008]; PTPase [Hirasaki 2008]; Siw14 [Hirasaki 2008, Wang 2018]; HD-PTP [Tabernero 2018]; His domain protein tyrosine phosphatase [Tabernero 2018]; PTPN23 [Tabernero 2018]; DUSP [Wang 2018]; cf. EC 3.1.3.56 [Wang 2018]; protein-tyrosine phosphatase [Wang 2018]; PTP [Wang 2018]; specific protein-tyrosine phosphatase [Wang 2018]; tyrosine-protein phosphatase [Wang 2018]

Protein in Thermus thermophilus: TT_C0816 (Q72JF6) [Wang 2009]
Substrates and products in Thermus thermophilus: 4-nitrophenyl phosphate + H2O -> 4-nitrophenol + phosphate [Wang 2009]
Metals and ions in Thermus thermophilus: Ba2+ (activates the recombinant enzyme) [Wang 2009]; Ca2+ (activates the recombinant enzyme) [Wang 2009]; Mg2+ (activates the recombinant enzyme) [Wang 2009]; Mn2+ (activates 3fold at 5 mM, recombinant enzyme) [Wang 2009]; Ni2+ (activates the recombinant enzyme) [Wang 2009]
Inhibitors (-) in Thermus thermophilus: Cl- [Wang 2009]; Cu2+ [Wang 2009]; SO42- [Wang 2009]; Zn2+ [Wang 2009]
KM in Thermus thermophilus: 6.01 mM for 4-nitrophenyl phosphate (pH 3.8, 75°C, recombinant enzyme) [Wang 2009]; 37.88 mM for 4-nitrophenyl phosphate (pH 3.8, 30°C, recombinant enzyme) [Wang 2009]
kcat in Thermus thermophilus: 670.9 s-1 for 4-nitrophenyl phosphate (pH 3.8, 30°C, recombinant enzyme) [Wang 2009]; 4013 s-1 for 4-nitrophenyl phosphate (pH 3.8, 75°C, recombinant enzyme) [Wang 2009]
kcat/KM in Thermus thermophilus: 17.71 mM-1 s-1 for 4-nitrophenyl phosphate (pH 3.8, 30°C, recombinant enzyme) [Wang 2009]; 667.8 mM-1 s-1 for 4-nitrophenyl phosphate (pH 3.8, 75°C, recombinant enzyme) [Wang 2009]
Specific activity in Thermus thermophilus: 5.02 µmol/min/mg (purified recombinant enzyme) [Wang 2009]
Function in Thermus thermophilus: physiological function (the heat-resistant PTPase may play important roles in vivo in the adaptation of the microorganism to extreme temperatures and specific nutritional conditions) [Wang 2009]
Subunits in Thermus thermophilus: x * 22000, recombinant enzyme, SDS-PAGE, x * 22260, sequence calculation [Wang 2009]
Molecular weight in Thermus thermophilus: 22000 Da (x * 22000, recombinant enzyme, SDS-PAGE, x * 22260, sequence calculation) [Wang 2009]; 22260 Da (x * 22000, recombinant enzyme, SDS-PAGE, x * 22260, sequence calculation) [Wang 2009]
pH optimum in Thermus thermophilus: 2.8-4.8 (recombinant enzyme) [Wang 2009]
pH range in Thermus thermophilus: 2.2-10 (pH profile, overview) [Wang 2009]
Temperature optimum in Thermus thermophilus: 75 °C (recombinant enzyme) [Wang 2009]
Temperature range in Thermus thermophilus: 30-90 °C (over 50% of maximal activity at 50-80°C, temperature profile, overview) [Wang 2009]
Thermal stability in Thermus thermophilus: 50 °C (4 h, purified recombinant enzyme, no significant decrease in activity) [Wang 2009]; 60 °C (4 h, purified recombinant enzyme, no significant decrease in activity) [Wang 2009]; 70 °C (4 h, purified recombinant enzyme, loss of 34% activity) [Wang 2009]; 80 °C (1 h, purified recombinant enzyme, 30% activity remaining) [Wang 2009]
Cloning in Thermus thermophilus: expression of the active and soluble PTPase in Escherichia coli strain BL21(DE3) [Wang 2009]
Purification in Thermus thermophilus: recombinant soluble PTPase 54.3fold from Escherichia coli strain BL21(DE3) by heat treatment and gel filtration to over 95% purity [Wang 2009]
Names used in Thermus thermophilus: low-molecular-weight protein tyrosine phosphatase [Wang 2009]; PTPase [Wang 2009]

Protein in Streptococcus pyogenes serotype M1: SPy_0039 (Q9A1Y0) (a Group A Streptococcus) [Ku 2016]; SPy_0039 (Q9A1Y0) (MGAS5005 genome) [Kant 2015]
Natural substrates and products in Streptococcus pyogenes serotype M1: [a protein]-tyrosine phosphate + H2O -> [a protein]-tyrosine + phosphate [Ku 2016, Kant 2015]; [epidermal growth factor receptor]-tyrosine phosphate + H2O -> [epidermal growth factor receptor]-tyrosine + phosphate (enzyme SP-PTP dephosphorylates the activated EGFR (170 kDa protein migrating at about 240 kDa) present in MDA-MB-231 cell lines) [Kant 2015]
Substrates and products in Streptococcus pyogenes serotype M1: 4-nitrophenyl phosphate + H2O -> 4-nitrophenol + phosphate [Ku 2016, Kant 2015]; enzyme SP-PTP shares high similarity with typical low molecular weight protein tyrosine phosphatases (LMWPTPs), which are specific for phosphotyrosine, but not with dual-specificity phosphatases, in overall folding and active site composition. In the dephosphorylation activity test, SP-PTP consistently acts on phosphotyrosine substrates, but not or only minimally on phosphoserine/phosphothreonine substrates. PTP as a canonical tyrosine-specific LMWPTP [Ku 2016]; enzyme SP-PTP does not dephosphorylate the C-terminal fragment of EGFR with intact catalytic domain in vitro. SP-PTP possesses a tyrosine phosphatase activity that varies based on the type of substrates and reaction conditions. Enzyme SP-PTP also possesses Ser/Thr phosphatase activity dephosphorylating the autophosphorylated SP-STKK, i.e. the kinase domain of kinase SP-STK [Kant 2015]; [epidermal growth factor receptor]-tyrosine phosphate + H2O -> [epidermal growth factor receptor]-tyrosine + phosphate [Kant 2015]
KM in Streptococcus pyogenes serotype M1: Michaelis-Menten and Lineweaver-Burk kinetics [Kant 2015]
Function in Streptococcus pyogenes serotype M1: enzyme structure analysis and comparisons, overview [Ku 2016]; evolution (group A Streptococcus (GAS) Streptococcus pyogenes is a human pathogen that causes high morbidity and mortality. GAS lacks a gene encoding tyrosine kinase but contains one encoding tyrosine phosphatase (SP-PTP). SP-PTP falls into the category of low-molecular weight PTPases (LMW PTPases)) [Kant 2015]; malfunction (absence of SP-PTP and SP-PTP enzymatic activity adversely affects GAS cell morpholog, the slow growth of M1T1DELTAPTP is associated with defective cell divisiony. The GAS mutant lacking SP-PTP poorly adheres to and invades human respiratory cells and affects in vivo phosphorylation events in human respiratory cells, phenotype) [Kant 2015]; physiological function (SP-PTP is a secretory protein tyrosine phosphatase and plays a crucial role in group A Streptococcus (GAS) growth. As a group A Streptococcus, Streptococcus pyogenes is a human pathogen that causes high morbidity and mortality. It lacks a gene encoding tyrosine kinase but contains one encoding tyrosine phosphatase (SP-PTP). Enzymatically active SP-PTP plays a crucial role in cell division, the function of SP-PTP is physiologically relevant for GAS growth and cell division. SP-PTP is essential for GAS virulence) [Kant 2015]
Expression in Streptococcus pyogenes serotype M1: up-regulated (the expression of SP-PTP is highly upregulated in the group A Streptococcus population within the host cell) [Kant 2015]
Localisation in Streptococcus pyogenes serotype M1: extracellular (the enzyme is secreted) [Kant 2015]
Variants in Streptococcus pyogenes serotype M1: C8A (site-directed mutagenesis, inactive enzyme mutant of SP-PTP) [Kant 2015]; A-549 human lung cells infected with group A Streptococcus (GAS) mutants lacking enzyme SP-PTP display increased Ser-/Thr-/Tyr-phosphorylation. Generation of a M1T1DELTAPTP enzyme knockout mutant, phenotype, overview [Kant 2015]; R14A (site-directed mutagenesis, the enzyme mutant of SP-PTP shows highly reduced activity compared to wild-type) [Kant 2015]
Subunits in Streptococcus pyogenes serotype M1: the SP-PTP molecule is composed of four parallel beta-strands [beta1(Lys3-Val7), beta2(Met32-Ala37), beta3(Tyr81-Gly84), and beta4(Ile105-Leu107)] sandwiched on both sides by five alpha-helices [a1(Cys13-Ile25), alpha2(Ser49-Tyr58), alpha3(Ile73-Thr78), alpha4(Ser87-Ser97), and alpha5(Phe122-Leu140)], which are arranged to form the Rossmann fold, which is typical of LMWPTPs [Ku 2016]; x * 16954, sequence calculation, x * 19000, recombinant enzyme, SDS-PAGE [Kant 2015]
pH optimum in Streptococcus pyogenes serotype M1: 6.5 (assay at) [Ku 2016]
Crystal structure in Streptococcus pyogenes serotype M1: purified recombinant His-tagged enzyme, sitting drop vapor diffusion method, mixing of 0.001 ml of 20 mg/ml protein in 20 mM Tris-HCl, pH 7.5, 200 mM NaCl, 5 mM 2-mercaptoethanol, and 2 mM dithiothreitol, with 0.001 ml of precipitant solution containing 150 mM potassium thiocyanate, 100 mM Bis-Tris, pH 6.25, 8% PEG 3350, and 2% D-sorbitol, 18°C, X-ray diffraction structure determination and analysis at 1.9 A resolution, molecular replacement method using the structure of the YfkJ from Bacillus subtilis as a search model [Ku 2016]
Cloning in Streptococcus pyogenes serotype M1: gene SPy_0039, recombinant expression of His-tagged enzyme Sp-PTP in Escherichia coli strain BL21(DE3) [Ku 2016]; gene SPy_0039, quantitative real time PCR expression analysis, recombinant expression of His-tagged wild-type and mutant enzymes in Escherichia coli [Kant 2015]
Purification in Streptococcus pyogenes serotype M1: recombinant His-tagged enzyme Sp-PTP from Escherichia coli strain BL21(DE3) by nickel affinity chromatography and gel filtration [Ku 2016]; recombinant His-tagged wild-type and mutant enzymes from Escherichia coli [Kant 2015]
Names used in Streptococcus pyogenes serotype M1: LMWPTP [Ku 2016]; low molecular weight protein tyrosine phosphatase [Ku 2016]; SP-PTP [Ku 2016, Kant 2015]; SPy_0039 [Ku 2016, Kant 2015]; LMW PTPase [Kant 2015]; low-molecular weight PTPase [Kant 2015]; cf. EC 3.1.3.16 [Kant 2015]; orphan protein tyrosine phosphatase [Kant 2015]

Protein in Gallus gallus: studied in [Foulkes 1983, Lau 1989, Kim 1996, Lee 2007, Kapoor 2010]
Substrates and products in Gallus gallus: 4-nitrophenyl phosphate + H2O -> 4-nitrophenol + phosphate [Kim 1996, Kapoor 2010]; 6,8-difluoro-4-methylumbelliferyl phosphate + H2O -> 6,8-difluoro-4-methylumbelliferone + phosphate [Lee 2007]; phosphothreonine + H2O -> threonine + phosphate [Lee 2007]; phosphotyrosine + H2O -> tyrosine + phosphate [Lee 2007]
Activators (+) in Gallus gallus: glutathione (reducing agent required) [Kim 1996]
Inhibitors (-) in Gallus gallus: H3VO4 [Foulkes 1983, Lau 1989, Kim 1996]; formaldehyde [Kim 1996]; 4-nitrocatechol sulfate (applied from from bare and amine functionalized mesoporous silica, MCM-48, and mesoporous alumina for sustained delivery, competitive inhibition, kinetics, overview) [Kapoor 2010]
KM in Gallus gallus: 25 mM for 4-nitrophenyl phosphate [Kim 1996]
Function in Gallus gallus: malfunction (CRYP-2 is involved in hepatic carcinomas, inhibition of CRYP-2 is of tremendous therapeutic importance) [Kapoor 2010]
Source tissue in Gallus gallus: retina [Kapoor 2010]
Subunits in Gallus gallus: homodimer (2 * 90000, 2D-SDS-PAGE and cysteine cross-linking) [Lee 2007]
Molecular weight in Gallus gallus: 35000 Da (pp2A1, gel filtration) [Foulkes 1983]; 90000 Da (2 * 90000, 2D-SDS-PAGE and cysteine cross-linking) [Lee 2007]; 180000 Da (2D-SDS-PAGE) [Lee 2007]
pH optimum in Gallus gallus: 7 (assay at) [Kapoor 2010]
pH range in Gallus gallus: 5-7 [Kim 1996]
Temperature optimum in Gallus gallus: 37 °C [Kim 1996]
Cloning in Gallus gallus: expression in Escherichia coli [Kim 1996]; expressed in HEK293T cells [Lee 2007]; expression in Escherichia coli strain BL21(DE3) [Kapoor 2010]
Names used in Gallus gallus: protein tyrosine phosphatase sigma [Lee 2007]; PTPsigma [Lee 2007]; receptor protein tyrosine phosphatase [Lee 2007]; RPTP [Lee 2007]; chick retinal tyrosine phosphatase-2 [Kapoor 2010]; Cryp-2 [Kapoor 2010]; CRYP-2/PTPRO [Kapoor 2010]; CRYP-2/receptor-type tyrosine-protein phosphatase O [Kapoor 2010]; CRYP-2 is identical in sequence to the human glomerular epithelial protein-1 [Kapoor 2010]; protein tyrosine phosphatase [Kapoor 2010]

Protein in Bacillus subtilis: studied in [Mijakovic 2005]; ywlE (P39155) [Xu 2006]
Reaction and mechanism in Bacillus subtilis: [a protein]-tyrosine phosphate + H2O = [a protein]-tyrosine + phosphate (conformation of active site is favorable for phosphotyrosine binding. Interaction of D115 and R13 to stabilize the conformation of the active cavity. A41 and G45 form a noncharged surface around the active cavity, which is surrounded by a flexible wall made of the loop region from F40 to T48) [Xu 2006]
Substrates and products in Bacillus subtilis: 4-nitrophenyl phosphate + H2O -> 4-nitrophenol + phosphate [Mijakovic 2005]; KRLIEDNE(pY)TARGQ + H2O -> KRLIEDNEYTARGQ + phosphate (phosphopeptide derived from autophosphorylation of mammalian tyrosine kinase Lck) [Mijakovic 2005]; no substrate: phosphoeptides RRA(pS)VA, KR(pT)IRR [Mijakovic 2005]; phosphorylated YwqD -> YwqD + phosphate (protein implicated in UDP-glucuronate synthesis) [Mijakovic 2005]; phosphorylated YwqF -> YwqF + phosphate (protein implicated in UDP-glucuronate synthesis) [Mijakovic 2005]
Metals and ions in Bacillus subtilis: Cu2+ (or Mn2+, Zn2+, required) [Mijakovic 2005]; Mn2+ (or Cu2+, Zn2+, required, Km-value 0.274 mM) [Mijakovic 2005]; not activating: Mg2+, Ca2+ [Mijakovic 2005]; Zn2+ (or Cu2+, Mn2+, required) [Mijakovic 2005]
Activators (+) in Bacillus subtilis: NaCl (activating up to 0.5 M) [Mijakovic 2005]
Inhibitors (-) in Bacillus subtilis: diphosphate (1 mM, 31% residual activity) [Mijakovic 2005]; NaF (1 mM, 85% residual activity) [Mijakovic 2005]; vanadate (competitive, 1 mM, 11% residual activity) [Mijakovic 2005]
Ki in Bacillus subtilis: 0.014 mM for vanadate (pH 8.0) [Mijakovic 2005]
KM in Bacillus subtilis: 0.054 mM for KRLIEDNE(pY)TARGQ (pH 8.0, presence of 1 mM Mn2+) [Mijakovic 2005]; 0.345 mM for 4-nitrophenyl phosphate (pH 8.0, presence of 1 mM Mn2+) [Mijakovic 2005]
kcat in Bacillus subtilis: 0.016 s-1 for KRLIEDNE(pY)TARGQ (pH 8.0, presence of 1 mM Mn2+) [Mijakovic 2005]; 0.022 s-1 for 4-nitrophenyl phosphate (pH 8.0, presence of 1 mM Mn2+) [Mijakovic 2005]
Variants in Bacillus subtilis: D194A (compared to wild-type, 5.4% activity with 4-nitrophenyl phosphate) [Mijakovic 2005]; D3A (compared to wild-type, 8% activity with 4-nitrophenyl phosphate) [Mijakovic 2005]; H136A (compared to wild-type, 7.7% activity with 4-nitrophenyl phosphate) [Mijakovic 2005]; H196A (compared to wild-type, 4.1% activity with 4-nitrophenyl phosphate) [Mijakovic 2005]; H42A (compared to wild-type, 6.8% activity with 4-nitrophenyl phosphate) [Mijakovic 2005]; H5A (compared to wild-type, 9.5% activity with 4-nitrophenyl phosphate) [Mijakovic 2005]; H7A (compared to wild-type, 6.3% activity with 4-nitrophenyl phosphate) [Mijakovic 2005]
pH range in Bacillus subtilis: 6.5-9 (in presence of Mn2+, Zn2+, activity increases with pH-value. In presence of Cu2+, activity is realtively pH-independent) [Mijakovic 2005]
Crystal structure in Bacillus subtilis: solution structure of enzyme [Xu 2006]
Names used in Bacillus subtilis: YwqE [Mijakovic 2005]; YwlE [Xu 2006]

References:
[Foulkes 1983] Foulkes, J.G. Phosphotyrosyl-protein phosphatases (1983), Curr. Top. Microbiol. Immunol., 107, 163-180.
[Lau 1989] Lau, K.H.W.; Farley, J.R.; Baylink, D.J. Phosphotyrosyl protein phosphatases (1989), Biochem. J., 257, 23-36.
[Kim 1996] Kim, C.W.; Jung, E.J.; Kang, Y.S. Cloning and characterization of a chicken protein tyrosine phosphatase, CPTP1 (1996), Exp. Mol. Med., 28, 207-213.
[Wang 2000] Wang, S.; Tabernero, L.; Zhang, M.; Harms, E.; van Etten, R.L.; Stauffacher, C.V. Crystal structure of a low-molecular weight protein tyrosine phosphatase from Saccharomyces cerevisiae and its complex with the substrate p-nitrophenyl phosphate (2000), Biochemistry, 39, 1903-1914.
[Kolmodin 2001] Kolmodin, K.; Aqvist, J. The catalytic mechanism of protein tyrosine phosphatases revisited (2001), FEBS Lett., 498, 208-213.
[Mijakovic 2005] Mijakovic, I.; Musumeci, L.; Tautz, L.; Petranovic, D.; Edwards, R.A.; Jensen, P.R.; Mustelin, T.; Deutscher, J.; Bottini, N. In vitro characterization of the Bacillus subtilis protein tyrosine phosphatase YwqE (2005), J. Bacteriol., 187, 3384-3390.
[Li 2005] Li, R.; Potters, M.B.; Shi, L.; Kennelly, P.J. The protein phosphatases of Synechocystis sp. strain PCC 6803: open reading frames sll1033 and sll1387 encode enzymes that exhibit both protein-serine and protein-tyrosine phosphatase activity in vitro (2005), J. Bacteriol., 187, 5877-5884.
[Xu 2006] Xu, H.; Xia, B.; Jin, C. Solution structure of a low-molecular-weight protein tyrosine phosphatase from Bacillus subtilis (2006), J. Bacteriol., 188, 1509-1517.
[Khajehpour 2007] Khajehpour, M.; Wu, L.; Liu, S.; Zhadin, N.; Zhang, Z.Y.; Callender, R. Loop dynamics and ligand binding kinetics in the reaction catalyzed by the Yersinia protein tyrosine phosphatase (2007), Biochemistry, 46, 4370-4378.
[Lee 2007] Lee, S.; Faux, C.; Nixon, J.; Alete, D.; Chilton, J.; Hawadle, M.; Stoker, A.W. Dimerization of protein tyrosine phosphatase sigma governs both ligand binding and isoform specificity (2007), Mol. Cell. Biol., 27, 1795-1808.
[Hirasaki 2008] Hirasaki, M.; Kaneko, Y.; Harashima, S. Protein phosphatase Siw14 controls intracellular localization of Gln3 in cooperation with Npr1 kinase in Saccharomyces cerevisiae (2008), Gene, 409, 34-43.
[Wang 2009] Wang, Y.; Meng, F.; Zhang, Y. Expression, purification and characterization of recombinant protein tyrosine phosphatase from Thermus thermophilus HB27 (2009), Acta Biochim. Biophys. Sin. (Shanghai), 41, 689-698.
[Kapoor 2010] Kapoor, S.; Girish, T.S.; Mandal, S.S.; Gopal, B.; Bhattacharyya, A.J. Inhibition of a protein tyrosine phosphatase using mesoporous oxides (2010), J. Phys. Chem. B, 114, 3117-3121.
[Mukhopadhyay 2011] Mukhopadhyay, A.; Kennelly, P.J. A low molecular weight protein tyrosine phosphatase from c: enzymatic characterization and identification of its potential substrates (2011), J. Biochem., 149, 551-562.
[Hu 2013] Hu, X.; Vujanac, M.; Southall, N.; Stebbins, C.E. Inhibitors of the Yersinia protein tyrosine phosphatase through high throughput and virtual screening approaches (2013), Bioorg. Med. Chem. Lett., 23, 1056-1062.
[Ku 2016] Ku, B.; Keum, C.W.; Lee, H.S.; Yun, H.Y.; Shin, H.C.; Kim, B.Y.; Kim, S.J. Crystal structure of SP-PTP, a low molecular weight protein tyrosine phosphatase from Streptococcus pyogenes (2016), Biochem. Biophys. Res. Commun., 478, 1217-1222 .
[Tabernero 2018] Tabernero, L.; Woodman, P. Dissecting the role of His domain protein tyrosine phosphatase/PTPN23 and ESCRTs in sorting activated epidermal growth factor receptor to the multivesicular body (2018), Biochem. Soc. Trans., 46, 1037-1046 .
[Wang 2018] Wang, H.; Gu, C.; Rolfes, R.J.; Jessen, H.J.; Shears, S.B. Structural and biochemical characterization of Siw14 a protein-tyrosine phosphatase fold that metabolizes inositol pyrophosphates (2018), J. Biol. Chem., 293, 6905-6914 .
[Kant 2015] Kant, S.; Agarwal, S.; Pancholi, P.; Pancholi, V. The Streptococcus pyogenes orphan protein tyrosine phosphatase, SP-PTP, possesses dual specificity and essential virulence regulatory functions (2015), Mol. Microbiol., 97, 515-540 .